Left side:
- (R)-carnitine: CHEBI:16347; formula C7H15NO3, charge 0; SMILES C[N+](C)(C)C[C@H](O)CC(=O)[O-]
- octadecanoyl-CoA [stearoyl-CoA(4−)]: CHEBI:57394; formula C39H66N7O17P3S, charge -4; SMILES CCCCCCCCCCCCCCCCCC(=O)SCCNC(=O)CCNC(=O)[C@H](O)C(C)(C)COP(=O)([O-])OP(=O)([O-])OC[C@H]1O[C@@H](n2cnc3c(N)ncnc32)[C@H](O)[C@@H]1OP(=O)([O-])[O-]
Right side:
- O-octadecanoyl-(R)-carnitine [O-octadecanoyl-L-carnitine]: CHEBI:84644; formula C25H49NO4, charge 0; SMILES CCCCCCCCCCCCCCCCCC(=O)O[C@H](CC(=O)[O-])C[N+](C)(C)C
- CoA [coenzyme A(4−)]: CHEBI:57287; formula C21H32N7O16P3S, charge -4; SMILES CC(C)(COP(=O)([O-])OP(=O)([O-])OC[C@H]1O[C@@H](n2cnc3c(N)ncnc32)[C@H](O)[C@@H]1OP(=O)([O-])[O-])[C@@H](O)C(=O)NCCC(=O)NCCS
Reaction SMILES (left to right): C[N+](C)(C)C[C@H](O)CC(=O)[O-].CCCCCCCCCCCCCCCCCC(=O)SCCNC(=O)CCNC(=O)[C@H](O)C(C)(C)COP(=O)([O-])OP(=O)([O-])OC[C@H]1O[C@@H](N2C=NC3=C2N=CN=C3N)[C@H](O)[C@@H]1OP(=O)([O-])[O-]>>CCCCCCCCCCCCCCCCCC(=O)O[C@H](CC(=O)[O-])C[N+](C)(C)C.CC(C)(COP(=O)([O-])OP(=O)([O-])OC[C@H]1O[C@@H](N2C=NC3=C2N=CN=C3N)[C@H](O)[C@@H]1OP(=O)([O-])[O-])[C@@H](O)C(=O)NCCC(=O)NCCS
Status: approved, chemically balanced.

Enzymes curated in Swiss-Prot (8 proteins, 8 organisms):
- Homo sapiens (Human): CPT2, Carnitine O-palmitoyltransferase 2, mitochondrial (P23786; experimental; PMID:20538056)
- Bos taurus (Bovine): CPT2, Carnitine O-palmitoyltransferase 2, mitochondrial (Q2KJB7; by similarity)
- Danio rerio (Zebrafish) (Brachydanio rerio): cpt2, Carnitine O-palmitoyltransferase 2, mitochondrial (Q5U3U3; by similarity)
- Macaca fascicularis (Crab-eating macaque) (Cynomolgus monkey): CPT2, Carnitine O-palmitoyltransferase 2, mitochondrial (Q60HG9; by similarity)
- Mus musculus (Mouse): Cpt2, Carnitine O-palmitoyltransferase 2, mitochondrial (P52825; by similarity)
- Rattus norvegicus (Rat): Cpt2, Carnitine O-palmitoyltransferase 2, mitochondrial (P18886; by similarity)
- Xenopus laevis (African clawed frog): cpt2, Carnitine O-palmitoyltransferase 2, mitochondrial (Q7ZXE1; by similarity)
- Xenopus tropicalis (Western clawed frog) (Silurana tropicalis): cpt2, Carnitine O-palmitoyltransferase 2, mitochondrial (Q6P4X5; by similarity)

Literature: PMID:20538056

These participants make up RHEA:44840: (R)-carnitine + octadecanoyl-CoA = O-octadecanoyl-(R)-carnitine + CoA
Cross-references: MetaCyc RXN-18372
Specific form of: (R)-carnitine + an acyl-CoA = an O-acyl-(R)-carnitine + CoA (RHEA:45068); a fatty acyl-CoA + (R)-carnitine = a fatty acyl-L-carnitine + CoA (RHEA:78751)
